Insight Into Rho Kinase Isoforms in Obesity and Energy Homeostasis
Insight Into Rho Kinase Isoforms in Obesity and Energy Homeostasis. Lei Wei, et al. Front Endocrinol (Lausanne). 2022;13:886534. PMC9234286, F2

Cellular roles of RhoA/ROCK signaling in white, beige and brown adipocyte differentiation. (A) Schematic representation of RhoA/ROCK pathway which negatively regulates adipocyte differentiation. RhoA/ROCK signaling-cascade activation can be induced by many risk-factors including mechanical stress, mitochondrial dysfunction, inflammation, ROS, aging, hyperglycemia and dyslipidemia, etc. Activated pathway causes actin polymerization and formation of stress fibers, leading to nuclear translocation of MRTF and suppression of PPARγ activity. (B) Schematic representation of the regulation of cell fate determination of mesenchymal stem cells by RhoA/ROCK pathway. Activation of RhoA/ROCK signaling by local mechanical stresses and environment factors promotes the commitment to osteogenic versus adipogenic lineages of bone marrow mesenchymal stem cells and adipose tissue-derived stem cells. RhoA/ROCK activation also promotes the commitment to smooth muscle cell-like and fibrogenic lineages versus adipogenic lineage of perivascular progenitors. Moreover, RhoA/ROCK activation favors a switch toward myogenesis versus brown adipogenesis of common mesenchymal precursors, and a switch toward cardiomyocytes versus beige adipocytes of embryonic cardiac progenitors. Finally, RhoA/ROCK activation negatively regulates preadipocyte differentiation towards white and beige adipocytes, and transdifferentiation of white adipocytes to beige adipocytes. (Figure is created with BioRender.com).

Candidate Homo sapiens genes, from OCR of the figure and alias matching: RHOA, ROCK1, SRF
Candidate Mus musculus genes, from OCR of the figure and alias matching: Rhoa, Rock1, Srf
